Organism: Mycobacterium leprae (strain Br4923)

Sub-pathway: quinolinate from iminoaspartate
Step 1 of 1: Quinolinate synthase, gene nadA (MLBr01225), UniProt B8ZR90, EC 2.5.1.72
  iminosuccinate + dihydroxyacetone phosphate => quinolinate + phosphate + 2 H2O + H(+) [RHEA:25888]
  Cofactors: [4Fe-4S] cluster
  Location: Cytoplasm
  Evidence for the pathway: by sequence model

Pathway: NAD(+) biosynthesis (cofactor biosynthesis) in Mycobacterium leprae (strain Br4923).
